Differential expression of long non-coding RNAs as diagnostic markers for lung cancer and other malignant tumors
Differential expression of long non-coding RNAs as diagnostic markers for lung cancer and other malignant tumors. Li Li, et al. Aging (Albany NY). 2021 Oct 31;13(20):23842-23867. PMC8580341, F2

Wnt/β-catenin signaling pathway of LncRNA in lung cancer.

Text mining of the figure suggests these Homo sapiens genes: EZH2, ZNRF3, RNF43, CTCF, GSK3B, AXIN1, APC, CTNNB1, NLK, AR, LINC00210
